Organism: Ehrlichia chaffeensis (strain ATCC CRL-10679 / Arkansas)

Sub-pathway: quinolinate from iminoaspartate
Step 1 of 1: Quinolinate synthase, gene nadA (ECH_0036), UniProt O05104, EC 2.5.1.72
  iminosuccinate + dihydroxyacetone phosphate => quinolinate + phosphate + 2 H2O + H(+) [RHEA:25888]
  Cofactors: [4Fe-4S] cluster
  Location: Cytoplasm
  Evidence for the pathway: by sequence model

Pathway: NAD(+) biosynthesis (cofactor biosynthesis) in Ehrlichia chaffeensis (strain ATCC CRL-10679 / Arkansas).
